MNXR95008: 4-hydroxybutanoyl-CoA dehydratase

Reaction: vinylacetyl-CoA + H2O = 4-hydroxybutanoyl-CoA
Mass and charge balanced.
Compounds:
- vinylacetyl-CoA (MNXM2159; chebi:57396), C25H36N7O17P3S, charge -4, SMILES C=CCC(=O)SCCNC(=O)CCNC(=O)[C@H](O)C(C)(C)COP(=O)([O-])OP(=O)([O-])OC[C@H]1O[C@@H](N2C=NC3=C2N=CN=C3N)[C@H](O)[C@@H]1OP(=O)([O-])[O-]
- H2O (WATER; mnx:WATER), H2O, charge 0, SMILES [H]O[H]
- 4-hydroxybutanoyl-CoA (MNXM2334; chebi:58574), C25H38N7O18P3S, charge -4, SMILES CC(C)(COP(=O)([O-])OP(=O)([O-])OC[C@H]1O[C@@H](N2C=NC3=C2N=CN=C3N)[C@H](O)[C@@H]1OP(=O)([O-])[O-])[C@@H](O)C(=O)NCCC(=O)NCCSC(=O)CCCO
EC numbers: 4.2.1.120 (4-hydroxybutanoyl-CoA dehydratase)

The same reaction in each source database:
- BiGG 4HBCOAH (4-hydroxybutanoyl-CoA dehydratase): H2O H2O + Vinylacetyl-CoA = 4-Hydroxybutanoyl-CoA
- KEGG R05337 (4-hydroxybutanoyl-CoA hydro-lyase): 4-Hydroxybutyryl-CoA <=> Vinylacetyl-CoA + H2O
- MetaCyc RXN-20447: 4-hydroxybutanoyl-CoA => vinylacetyl-CoA + H2O
- ModelSEED rxn03642 (4-hydroxybutanoyl-CoA hydro-lyase; 4-hydroxybutanoyl-CoA dehydratase; 4-hydroxybutyryl-CoA dehydratase; R05337; R_4_hydroxybutyryl_CoA_dehydratase): 4-Hydroxybutyryl-CoA = H2O + 3-Butenoyl-CoA
- ModelSEED rxn31470 (R_4_hydroxybutyryl_CoA_dehydratase; 4-hydroxybutanoyl-CoA dehydratase; 4-hydroxybutanoyl-CoA hydro-lyase; 4-hydroxybutyryl-CoA dehydratase; R_R05337_p): 4-Hydroxybutyryl-CoA = H2O + 3-Butenoyl-CoA
- VMH 3HBCD: 4-Hydroxybutyryl-CoA => Water + 3-Butenoyl-CoA
